Alkylation, Protein leads to Increase, Cell injury/death
Key event relationship 269, AOP-Wiki
Upstream event: Alkylation, Protein
Downstream event: Increase, Cell injury/death

Taxa (evidence): human (high), Rattus norvegicus (high)

Part of:
- Protein Alkylation leading to Liver Fibrosis (AOP 38)

Description:
Alkylating agents are highly reactive chemicals that may produce cellular damage by covalently binding to cellular macromolecules to form adducts and thereby preventing their proper functioning. Covalent protein alkylation by reactive electrophiles was identified as a key triggering event in chemical toxicity; it disturbs the cellular redox balance - contributing also to the development of oxidative stress - through interaction with glutathione, which leads to disruption of multiple biochemical pathways in exposed cells and is associated with mitochondrial dysfunction, which in turn, can trigger the death of exposed cells via either apoptosis and/or necrosis. [1][2][3][4][5]
For example, Acrolein, the metabolite of Allyl Alcohol is a highly reactive electrophilic aldehyde and rapidly binds to cellular nucleophiles like glutathione. Thiol redox balance is critical for numerous cell functions Acrolein has been identified as both a product and initiator of lipid peroxidation.
[6]
The high toxic potential of Acrolein reflects its possession of two strongly electrophilic centres which ensure it readily reacts with nucleophilic groups on biological molecules including glutathione and proteins. These reactions typically proceed via Michael addition of nucleophiles to the a,b-unsaturated bond of Acrolein, generating carbonyl-retaining adducts with the ability to undergo
further crosslinking. Reaction of the carbonyl group in the first instance to form Schiff base adducts is typically much less preferred. Adduction of a diverse range of targets, in addition to disruption of the cellular redox balance, appears to underlie the disruption of multiple biochemical pathways in Acrolein-exposed cells. Such events can trigger the death of exposed cells via either apoptosis and/or necrosis. [7]
It has been suggested that the alkylation of nucleophilic groups of cellular macromolecules effected by Acrolein after glutathione depletion is the event actually leading to cell injury.[8]
Another example for an alkylating agent is Carbon Tetrachloride (CCl4), for which consensus has emerged that its toxicity is a mutifactorial process involving the generation of CCl4-derived free radicals, lipid peroxidation, covalent binding to macromolecules, loss of calcium homeostasis, nucleic acid hypomethylation and inflammatory cytokines. CCl4-derived free radicals are highly reactive species that are able to alkylate proteins and nucleic acids to generate CCl4-derived adducts. [9]

Biological plausibility:
Cell injury caused by covalent binding is biologically plausible. The mechanistic relationship between MIE and KE 1 consistent with established biological knowledge.
[10]
[11][6]

Empirical evidence:
Even though protein alkylation is a generic process having an impact on multiple physiological processes in the cell, certain connections related to which alkylated proteins lead and/or contribute to cell injury have been described with high biological plausibility. Better understanding of the effects of alkylating agents at the molecular level is aided by recent application of new toxicogenomics technologies. [12]
However, further efforts are certainly needed. Here we list literature-based evidence on how protein alkylation induced by allyl alcohol and carbon tetrachloride (CCl4) could be leading to cell injury (apoptosis/necrosis).
Allyl alcohol/Acrolein-induced apoptosis of human cells is associated with depletion of cellular GSH and intracellular generation of oxidants [13], achieved by alkylation of various proteins involved in the process.[14][15] More specifically, allyl alcohol/acrolein is considered a mitochondrial toxin that leads to cell death.[16] Whether apoptosis or necrosis ensues after acrolein exposure appears to be related to dose and cell type. In regards to activation of caspases as part of the mitochondrial death pathway it was shown that apoptosis could be both caspase-dependent: in human neuroblastoma cells [17] and in A549 lung cells [18], as well as caspase-independent: in CHO cells. [19] It was suggested that the activation of certain caspases may arise from a partial inhibition of their active site cysteine residue through direct alkylation by acrolein.[20]
Furthermore, using biotin hydrazide labeling, it was shown that NF-κB RelA and p50, as well as JNK2, were revealed as direct targets for alkylation by acrolein, affecting the GSH depletion. Mass spectrometry analysis of acrolein-modified recombinant JNK2 indicated adduction to Cys(41) and Cys(177), putative important sites involved in mitogen-activated protein kinase (MAPK) kinase (MEK) binding and JNK2 phosphorylation.[21] In complimentary work, exposure of cultured hepatocytes to acrolein led to a sustained activation of ERK1/2, JNK, and p38, which was associated with ER and mitochondrial stress and apoptosis. The cytotoxic effects of acrolein were decreased by JNK inhibitor, suggesting that kinase activation may be linked to cell death and liver injury. [22]
Schwend et al. (2008) tried to identify new proteins that undergo alkylation by acrylamide by treating three human cell lines (Jurkat, Caco-2 and HepG2 cells) with acrylamide and analyzing extracted proteins by MALDI-TOF for potentially alkylated candidates. They could identify two novel acrylamide target proteins that may contribute to the toxicity of acrylamide in cell cultures. Acrylamide showed dose-dependent cytotoxic effects in all three tested cultures (IC50 2-4 mM for the three cell lines). Protein alkylation could be observed already at lower, sub-cytotoxic doses (10uM). Their data confirmed that acrylamide causes cytotoxicity effects in cell cultures and this cytotoxicity is most likely mediated by protein alkylation. [23]
Thompson and Burcham (2008) studied the impact of culture media composition on the extent of damage occurring at protein targets within acrolein-exposed cells (A549 cells), and saw that acrolein induced concentration- dependent damage to cell proteins and increased cytochrome c release as marker of apoptotic cell death. [7]
Cai et al. (2005) investigated the mitochondria-initiated apoptosis pathway involved in CCl4 hepatotoxicity in vitro and observed a time-and dose-dependent decrease in cellular glutathione content, along with a concomitant increase in malondialdehyde levels following the application of CCl4. Caspase 3 activity was stimulated at all doses of CCl4, with the most significant activation at 3 mmol/L. Cytochrome c was released obviously after CCl4 treatment. A time-dependent decrease in Bcl-XL expression was observed. DNA fragmentation results revealed apoptosis and necrosis following CCl4 treatment. They concluded that oxidative damage is one of the essential mechanisms of CCl4 hepatotoxicity, which triggers apoptosis via the mitochondria-initiated pathway.[24]
Perrissoud et al. (1980) investigated the effect of CCl4 on isolated rat hepatocytes. The ultrastructural alterations and release of lactate dehydrogenase (LDH) and glutamate-oxaloacetate transaminase (GOT), were recorded after different periods of incubation. After 5 min incubation with CC14, morphological changes observed by electron microscopy, involved the plasma membrane. The endoplasmic reticulum and mitochondria were altered later. These morphological alterations were accompanied by an early release of LDH and GOT into the incubation medium.[25] .
Johnston and Kroening (1998) investigated mechanisms of early carbon tetrachloride toxicity in cultured rat hepatocytes and found that primary rat hepatocytes in culture were killed after a 2 hr incubation with CCl4 gas at partial pressures above a threshold between 45 and 54 mmHg. They concluded that early hepatocyte death in cell culture is independent of metabolism of CCl4, and may be related to direct effects of CCl4 on intracellular membranes.[26]
Boll et al. (2001) modelled CCl4-induced liver damage in monolayer cultures of rat primary hepatocytes with a focus on involvement of covalent binding of CC14 metabolites to cell components and/ or peroxidative damage as the cause of injury. They observed that covalent binding of 1 4 C-labelled metabolites was detected in hepatocytes immediately after exposure to CC14. Electrophoresis of microsomal proteins from [14C]-CCl4-treated hepatocytes revealed that, aside of the start and the front of the gel, radioactive label was found primarily between 70 and 80 kDa.[2][27]
In a study performed on isolated hepatocytes it was demonstrated that direct alkylation of critical sulfhydryl groups in proteins leads to a sustained increase in free Ca++ concentrations which, via Ca++ - dependent protease activates the enzyme xantine oxidase. This activation generates a substantial amount of superoxide anion free radical and other ROS that oxidize other protein sulfhydryl groups. Thiol depletion in the cytoplasm is primarily linked to the alkylation by the reactive metabolite acrolein.[28]
Boot (1996) described toxicological data of organic mercury compounds (alkylating agents) in rat hepatocytes, primary human hepatocytes, and in situ perfused total rat livers. Significant effects like induction of glutathione depletion, inhibition of cellular glucose and amino acid uptake with blocked albumin synthesis were observed in almost all tested physiological parameters. [29]
Codreanu et al. (2014) intended to profile the accumulation of proteome damage in human cells (RKO and THP-1 cells) treated with lipid electrophile probes. Damage occurred selectively across functional protein interaction networks, with the most highly alkylation- susceptible proteins mapping to networks involved in cytoskeletal regulation. [10]

Uncertainties and inconsistencies:
Though covalent protein alkylation by reactive electrophiles was identified as a key triggering event in chemical toxicity already over 40 years ago and despite the intense effort expended over the past few years, our understanding of the mechanism and consequences of protein modification by reactive intermediates – both oxidizing and alkylating agents - is still quite limited. Covalent protein alkylation is a feature of many hepatotoxic drugs and the overall extent of binding does not adequately distinguish toxic from non-toxic binding. Directly relating covalent binding to hepatotoxicity is likely an oversimplification of the process whereby adduct formation ultimately leads to toxicity. Understanding underlying complexities (e.g., which macromolecules are important covalent binding targets) will be essential to any understanding of the problem of metabolism-dependent hepatotoxicity and predicting toxicity from in vitro experiments. [30][31]
Data from Codreanu et al. suggest that non-toxic covalent binding may largely be survivable damage to cytoskeletal components and other highly reactive protein targets, whereas toxic covalent binding produces lethal injury by targeting protein synthesis and catabolism and possibly mitochondrial electron transport. Future studies with appropriate probe molecules for toxic and non-toxic drugs could test these hypotheses and provide a better mechanistic basis for interpreting protein alkylation in drugsafety evaluation [10]
For this AOP it is not known whether protein alkylation to certain proteins is required and whether particular proteins and various binding sites influence the further downstream process. Further we do not know whether there is a threshold and if this threshold would refer to the number of alkylation of a single protein or of a threshold number of proteins.

Quantitative understanding:
Quantitative data are hardly available.
Schwend et al found that Acrylamide concentrations causing serious cytotoxicity were 2 – 4 mM. Acrylamide toxicity in vivo and in vitro is most likely the result of protein alkylation.Protein alkylation could be observed already at lower, sub-cytotoxic doses (10uM). The effects were dose-dependent and these IC 50 values were found for the three treated cell types: Jurkat cells: 2mM, HepG2 cells: 2mM, Caco-2 cells: 4mM.
Cells were grown in 96-well plates and treated with acrylamide for 48 h. Cell viability was measured by the MTT assay (0.05 mg/mL MTT). IC50 values were calculated from dose-response curves 48 h after acrylamide treatment.[23]
Codreanu et al. performed adduct profiling experiments with alkynyl analogs of the prototypical lipid electrophiles 4-hydroxy-2-nonenal (HNE) and 4-oxo-2-nonenal (ONE) in human colorectal carcinoma (RKO) cells and human monocytic leukemia (THP-1) cells. Treatment with aHNE and aONE produced widespread protein alkylation in both cell types. IC50 concentrations for HNE and ONE and their alkynyl analogs in both cell types were 20 uM. Protein alkylation could be observed already at nontoxic concentrations (5 and 10uM).[10]

Taxonomic applicability:
human:[23]
rat:[29]

References:
- ↑ Tanel, A. et al. (2007), Activation of the death receptor pathway of apoptosis by the aldehyde
Acrolein, Free Radic Biol Med, vol. 42, no. 6, pp. 798-810.
- ↑ 2.0 2.1 Boll, M. et al. (2001), Pathogenesis of Carbon Tetrachloride-induced hepatocyte injury bioactivation of CCI4 by cytochrome P450 and effects on lipid homeostasis. Z Naturforsch C, vol. 56, no. 1-2, pp. 111-121.
- ↑ Manibusan, M.K., M. Odin and D.A. Eastmond (2007), Postulated carbon tetrachloride mode of action: a review, J Environ Sci Health C Environ Carcinog Ecotoxicol Rev, vol. 25, no. 3, pp. 185 - 209.
- ↑ Rudolph, T.K. and B.A. Freeman (2009), Transduction of redox signaling by electrophile-protein reactions, Sci Signal, vol. 2, no. 90, re7.
- ↑ Schopfer, F.J. et al. (2011), Formation and Signaling Actions of Electrophilic Lipids, Chem Rev, vol. 111, no. 10, pp. 5997–6021.
- ↑ 6.0 6.1 Kehrer, J.P. and S. Biswal (2000), The Molecular Effects of Acrolein, Toxicol. Sciences,
vol. 57, no. 1, pp. 6-15.
- ↑ 7.0 7.1 Thompson, C.A. and P.C. Burcham (2008), Protein alkylation, transcriptional responses and
cytochrome c release during Acrolein toxicity in A549 cells: influence of nucleophilic culture media constituents, Toxicol In Vitro, vol. 22, no. 4, pp. 844-853.
- ↑ Pompella, A. et al. (1991), Loss of membrane protein thiols and lipid peroxidation in allyl alcohol hepatotoxicity, Biochemical Pharmacology, vol. 41, no. 8, pp. 255-1259.
- ↑ Knockaert, L. et al. (2012), Carbon tetrachloride-mediated lipid peroxidation induces early mitochondrial alterations in mouse liver, Lab Invest, vol. 92, no. 3, pp. 396-410.
- ↑ 10.0 10.1 10.2 10.3 Codreanu, S.G. et al. (2014), Alkylation damage by lipid electrophiles targets functional
protein systems, Molecular & Cellular Proteomics, vol. 13, no. 3, pp.849–859.
- ↑ Liebler, D.C. (2008), Protein Damage by Reactive Electrophiles: Targets and Consequences, Chem Res Toxicol, vol. 21, no. 1, pp. 117-128.
- ↑ Golla, U., G. Bandi and R.S.Tomar (2015), Molecular cytotoxicity mechanisms of allyl alcohol (acrolein) in budding yeast, Chem Res Toxicol. vol. 28, no. 6, pp.1246-1264.
- ↑ Nardini, M. et al. (2002),Acrolein-induced cytotoxicity in cultured human bronchial epithelial cells. Modulation by alpha-tocopherol and ascorbic acid, Toxicology, vol.170, no. 3, pp. 173-185.
- ↑ Randall, M.J., M. Hristova and A. van der Vliet (2013), Protein alkylation by the α,β-unsaturated aldehyde acrolein. A reversible mechanism of electrophile signaling? FEBS Lett, vol. 587, no. 23, pp. 3808-3814.
- ↑ Reddy, S. et al. (2002), Identification of glutathione modifications by cigarette smoke, Free Radic Biol Med, vol. 33, no.11, pp. 1490-1498.
- ↑ Moghe, A. et al. (2015), Molecular mechanisms of acrolein toxicity: relevance to human disease, Toxicol Sci, vol. 143, no. 2, pp. 242-255.
- ↑ Dong, L. et al. (2013), Magnolol protects against oxidative stress-mediated neural cell damage by modulating mitochondrial dysfunction and PI3K/Akt signaling, J Mol Neurosci, vol. 50, no. 3, pp. 469-481.
- ↑ Roy, J. et al. (2009), Acrolein induces a cellular stress response and triggers mitochondrial apoptosis in A549 cells, Chem Biol Interact, vol. 181, no. 2, pp. 154-167.
- ↑ Tanel, A. and D.A. Averill-Bates (2005), The aldehyde acrolein induces apoptosis via activation of the mitochondrial pathway, Biochim Biophys Acta, vol. 1743, no. 3, pp. 255-267.
- ↑ Kern, J.C. and J.P. Kehrer (2002), Acrolein-induced cell death: a caspase-influenced decision between apoptosis and oncosis/necrosis, Chem Biol Interact, vol.139, no.1, pp.79-95.
- ↑ Hristova, M. et al. (2012), The tobacco smoke component, acrolein, suppresses innate macrophage responses by direct alkylation of c-Jun N-terminal kinase, Am J Respir Cell Mol Biol, vol. 46, no. 1, pp. 23-33.
- ↑ Mohammad, M.K. et al. (2012), Acrolein cytotoxicity in hepatocytes involves endoplasmic reticulum stress, mitochondrial dysfunction and oxidative stress, Toxicol Appl Pharmacol, vol. 265, no. 1, pp. 73-82.
- ↑ 23.0 23.1 23.2 Schwend, T. et al. (2008), Alkylation of adenosine deaminase and thioredoxin by acrylamide in human cell cultures, Z Naturforsch, vol. 64, no. 5-6, pp. 447-453.
- ↑ Cai, Y. et al. (2005), Apoptosis initiated by carbon tetrachloride in mitochondria of rat primary cultured hepatocytes, Acta Pharmacol Sin, vol. 26, no. 8, pp. 969-975.
- ↑ Perrissoud, D. et al. (1980), The effect of carbon tetrachloride on isolated rat hepatocytes,Virchows Archiv B, vol. 35, no 1, pp.83-91.
- ↑ Johnston, D.E. and C. Kroening, Mechanism of early carbon tetrachloride toxicity in cultured rat hepatocytes, Pharmacol Toxicol. vol. 83, no.6, pp. 231-239.
- ↑ Boll, M. et al., 2001, Mechanism of carbon tetrachloride-induced hepatotoxicity. Hepatocellular damage by reactive carbon tetrachloride metabolites, Z Naturforsch C, vol. 56, no. 7-8, pp. 649-659.
- ↑ Zwilling, R. and C. Balduini (eds) (1992), Biology of Aging, vol. 1, Springer Berlin Heidelberg.
- ↑ 29.0 29.1 Boot, J.H. (1996), Hepatotoxic effects of SH-reagents in human and rat hepatocyte cultures and in situ perfused rat livers, Cell Structure and Function, vol. 2, no. 4, pp. 221-229.
- ↑ Bauman, J.N. et al. (2008), Comparison of the bioactivation potential of the antidepressant and hepatotoxin nefazodone with aripiprazole, a structural analog and marketed drug, Drug Metab. Dispos, vol. 36, no. 6, pp. 1016–1029.
- ↑ Bauman, J.N. et al. (2009), Can in vitro metabolism-dependent covalent binding data distinguish hepatotoxic from nonhepatotoxic drugs? An analysis using human hepatocytes and liver S-9 fraction, Chem Res Toxicol, vol. 22, no. 2, pp. 332-340.